MAGEA6-TRIM28 complex
Homo sapiens, CORUM

The MAGEA6-TRIM28 complex promotes p53 degradation in cells.

Functions: ubiquitin ligase complex; ubiquitin-dependent protein catabolic process
Disease: MAGEA6 is highly expressed in breast, colon, and lung cancer (PMID: 30185218).
Cell line: HEK293 cells
Purification: coimmunoprecipitation; tandem affinity purification
Reference: PMID 20864041

Subunits (2):
- TRIM28 (tripartite motif containing 28): Transcription intermediary factor 1-beta
- MAGEA6 (MAGE family member A6): Melanoma-associated antigen 6
